Nfib (MGI:MGI:103188)
GO-CAM causal activity model. Organism: Mus musculus.

Annotated activities:
- Nfib acts causally upstream of or within response to bacterium [PMID 23012479]
- Nfib acts causally upstream of or within forebrain development (results in development of hippocampus) [PMID 15632069]
- Nfib acts causally upstream of or within lung development (results in development of lung) [PMID 15632069]
- Nfib acts causally upstream of or within lung development [PMID 11850179]
- Nfib acts causally upstream of or within cell differentiation involved in salivary gland development (results in acquisition of features of salivary gland glandular cell) [PMID 25403566]
- Nfib acts causally upstream of or within negative regulation of cell population proliferation [PMID 15632069]
- Nfib acts causally upstream of or within salivary gland cavitation [PMID 25403566]
- Nfib acts causally upstream of or within hindbrain development (results in development of pons) [PMID 15632069]
- Nfib acts causally upstream of or within positive regulation of transcription by RNA polymerase II [PMID 9056636]
Other statements:
- Nfib (located in nucleus (part of submandibular gland)) [PMID 25403566]